MNXR157198: Exchange of TyrArgGlu

Reaction: Tyrosyl-Arginyl-Glutamate (MNXM744959) [side 1] = Tyrosyl-Arginyl-Glutamate (MNXM744959) [side 2]
Mass and charge balanced. Transport between compartments.
Compounds:
- Tyrosyl-Arginyl-Glutamate (MNXM744959; biggM:tyrargglu), C20H30N6O7, charge 0, SMILES NC(=[NH2+])NCCC[C@H](NC(=O)[C@H](N)CC1=CC=C(O)C=C1)C(=O)N[C@H](CCC(=O)[O-])C(=O)O

The same reaction in each source database:
- BiGG EX_tyrargglu_e (Exchange of TyrArgGlu): Tyrosyl-Arginyl-Glutamate [model boundary] = Tyrosyl-Arginyl-Glutamate [extracellular]
